Protein lipoylation via exogenous pathway in Yersinia pestis bv. Antiqua (strain Nepal516)

Class: Protein modification

Sub-pathway: protein N(6)-(lipoyl)lysine from lipoate
Step 1 of 2: Lipoate-protein ligase A, gene lplA (YPN_1868), UniProt Q1CII3, EC 6.3.1.20
  L-lysyl-[lipoyl-carrier protein] + (R)-lipoate + ATP = N(6)-[(R)-lipoyl]-L-lysyl-[lipoyl-carrier protein] + AMP + diphosphate + H(+) [RHEA:49288]
  Location: Cytoplasm
  Function: Catalyzes both the ATP-dependent activation of exogenously supplied lipoate to lipoyl-AMP and the transfer of the activated lipoyl onto the lipoyl domains of lipoate-dependent enzymes.
  Evidence for the pathway: by sequence model
Step 2 of 2: Lipoate-protein ligase A, gene lplA (YPN_1868), UniProt Q1CII3, EC 6.3.1.20
  L-lysyl-[lipoyl-carrier protein] + (R)-lipoate + ATP = N(6)-[(R)-lipoyl]-L-lysyl-[lipoyl-carrier protein] + AMP + diphosphate + H(+) [RHEA:49288]
  Location: Cytoplasm
  Function: Catalyzes both the ATP-dependent activation of exogenously supplied lipoate to lipoyl-AMP and the transfer of the activated lipoyl onto the lipoyl domains of lipoate-dependent enzymes.
  Evidence for the pathway: by sequence model
